methylmercuric chloride
Chlorocebus aethiops, Comparative Toxicogenomics Database, MeSH C004925

Effects on cell and tissue processes:
- methylmercuric chloride affects ATP metabolic process, in COS Cells (PMID 32949729)
- [methylmercuric chloride affects ATP metabolic process] which results in decreased abundance of Adenosine Triphosphate, in COS Cells (PMID 32949729)
- methylmercuric chloride results in increased negative regulation of cell population proliferation, in COS Cells (PMID 32949729)
